Regulon: abrB regulon
Species: Bacillus subtilis 168
Database: SubtiWiki
Description: transcriptional regulator
Regulator gene: transcriptional regulator for transition state genes (AbrB-SurF)
Function: regulation of gene expression during the transition from growth to stationary phase
Locus: BSU_00370

Activated targets (23):
- scoC (BSU_09990), transcriptional repressor (MarR family)
Operon gntR-gntK-gntP-gntZ
  - gntR (BSU_40050), transcriptional repressor of the gluconate operon
  - gntK (BSU_40060), gluconokinase
  - gntP (BSU_40070), gluconate permease
  - gntZ (BSU_40080), 6-phosphogluconate dehydrogenase
Operon gmuB-gmuA-gmuC-gmuD-gmuR-gmuE-gmuF-gmuG
  - gmuB (BSU_05810), glucomannan-specific lichenan-specific PTS, EIIB component
  - gmuA (BSU_05820), glucomannan-specific lichenan-specific PTS, EIIA component
  - gmuC (BSU_05830), glucomannan-specific lichenan-specific PTS, EIIC component
  - gmuD (BSU_05840), phospho-beta-mannosidase
  - gmuR (BSU_05850), transcriptional repressor (GntR family)
  - gmuE (BSU_05860), mannose kinase
  - gmuF (BSU_05870), mannose-6-P-isomerase
  - gmuG (BSU_05880), beta-1,4-mannanase
- glpD (BSU_09300), glycerol-3-phosphate dehydrogenase (menaquinone 7)
Operon rbsR-rbsK-rbsD-rbsA-rbsC-rbsB
  - rbsR (BSU_35910), transcriptional repressor (LacI family)
  - rbsK (BSU_35920), ribokinase
  - rbsD (BSU_35930), ribose ABC transporter (membrane protein)
  - rbsA (BSU_35940), ribose ABC transporter (ATP-binding protein)
  - rbsC (BSU_35950), ribose ABC transporter (permease)
  - rbsB (BSU_35960), ribose ABC transporter (binding protein)
Operon glpF-glpK
  - glpF (BSU_09280), glycerol facilitator
  - glpK (BSU_09290), glycerol kinase
- amyE (BSU_03040), alpha-amylase

Repressed targets (256):
Operon yokI-yokJ-yokK-yokL
  - yokI (BSU_21580), LXG toxin, DNase
  - yokJ (BSU_21570), antitoxin
  - yokK (BSU_21560), unknown
  - yokL (BSU_21550), unknown
Operon spoIIGA-sigE-sigG
  - spoIIGA (BSU_15310), Pro-SigE protease
  - sigE (BSU_15320), RNA polymerase sporulation mother cell-specific (early) sigma factor SigE
  - sigG (BSU_15330), RNA polymerase sporulation forespore-specific (late) sigma factor SigG
- ydeJ (BSU_05220), unknown
- yurI (BSU_32540), extracellular RNase Bsn
- comK (BSU_10420), competence transcription factor (CTF)
- ynzD (BSU_17920), Spo0A-P phosphatase
- sivC (BSU_15960), inhibitor of entry into sporulation
- spo0E (BSU_13640), Spo0A-P phosphatase
- yolC (BSU_21520), unknown
- lip (BSU_02700), extracellular lipase
- antE (BSU_25220), unknown
Operon pksC-pksD-pksE-acpK-pksF-pksG-pksH-pksI-pksJ-pksL-pksM-pksN-pksR
  - pksC (BSU_17100), bacillaene synthase trans-acting acyltransferase
  - pksD (BSU_17110), unknown
  - pksE (BSU_17120), unknown
  - acpK (BSU_17130), acyl carrier protein
  - pksF (BSU_17140), unknown
  - pksG (BSU_17150), hydroxymethylglutaryl CoA synthase
  - pksH (BSU_17160), unknown
  - pksI (BSU_17170), unknown
  - pksJ (BSU_17180), polyketide synthase
  - pksL (BSU_17190), polyketide synthase of type I
  - pksM (BSU_17200), polyketide synthase
  - pksN (BSU_17210), polyketide synthase of type I
  - pksR (BSU_17220), polyketide synthase
- rocG (BSU_37790), glutamate dehydrogenase
- rqcH (BSU_15640), ribosome-associated protein quality control factor
- besA (BSU_32010), ferri-bacillibactin esterase
Operon yfmI-yfmJ
  - yfmI (BSU_07460), unknown
  - yfmJ (BSU_07450), unknown
Operon tkmA-ptkA-ptpZ-ugd
  - tkmA (BSU_36260), modulator of PtkA activity
  - ptkA (BSU_36250), protein tyrosine kinase
  - ptpZ (BSU_36240), phosphotyrosine protein phosphatase, antagonist to PtkA
  - ugd (BSU_36230), UDP-glucose dehydrogenase
- ywcE (BSU_38130), holin
Operon ycbC-ycbD-ycbE-ycbF-ycbG-ycbH-ycbJ
  - ycbC (BSU_02460), 5-dehydro-4-deoxyglucarate dehydratase
  - ycbD (BSU_02470), NADP+-dependent alpha-ketoglutaric semialdehyde dehydrogenase
  - ycbE (BSU_02480), galactarate/glucarate transporter in (proton symport)
  - ycbF (BSU_02490), glucarate dehydratase
  - ycbG (BSU_02500), transcription regulator (GntR family)
  - ycbH (BSU_02510), galactarate dehydratase
  - ycbJ (BSU_02520), unknown
- yxeD (BSU_39590), unknown
Operon tapA-sipW-tasA
  - tapA (BSU_24640), primer for TasA oligomerization
  - sipW (BSU_24630), signal peptidase I
  - tasA (BSU_24620), major component of biofilm matrix
- phrE (BSU_25840), phosphatase (RapE) regulator
- yvqJ (BSU_33140), unknown
- abrB (BSU_00370), transcriptional regulator
Operon sdpA-sdpB-sdpC
  - sdpA (BSU_33750), unknown
  - sdpB (BSU_33760), unknown
  - sdpC (BSU_33770), toxin, kills non-sporulating cells
- ybdO (BSU_02050), unknown
Operon yxbB-yxbA-yxnB
  - yxbB (BSU_39890), putative S-adenosyl-L-methionine-dependent methyltransferase
  - yxbA (BSU_39900), putative D-aspartate ligase
  - yxnB (BSU_39910), unknown
Operon rapH-phrH
  - rapH (BSU_06830), response regulator aspartate phosphatase
  - phrH (BSU_06839), secreted regulator of the activity of phosphatase RapH
Operon bacA-bacB-bacC-bacD-bacE-bacF
  - bacA (BSU_37740), anticapsin biosynthesis protein, prephenate decarboxylase
  - bacB (BSU_37730), oxidase
  - bacC (BSU_37720), dihydroanticapsin 7-dehydrogenase
  - bacD (BSU_37710), alanine-anticapsin ligase
  - bacE (BSU_37700), efflux protein for bacilysin excretion
  - bacF (BSU_37690), pyridoxal 5-phosphate-dependent stereospecific aminotransferase
Operon ybfO-ybfP-trhO
  - ybfO (BSU_02310), unknown
  - ybfP (BSU_02320), unknown
  - trhO, O2-dependent tRNA wobble uridine hydroxylase
Operon ywbF-ywbE
  - ywbF (BSU_38340), unknown
  - ywbE (BSU_38350), unknown
Operon yvmC-cypX
  - yvmC (BSU_35070), cyclodipeptide synthase
  - cypX (BSU_35060), cytochrome P450, cyclo-l-leucyl-l-leucyl dipeptide oxidase
Operon yxbC-yxbD
  - yxbC (BSU_39880), unknown
  - yxbD (BSU_39870), unknown
- yscB (BSU_28890), unknown
Operon pspA-ydjG-ydjH-ydjI
  - pspA (BSU_06180), phage shock protein A homolog
  - ydjG (BSU_06190), unknown
  - ydjH (BSU_06200), unknown
  - ydjI (BSU_06210), unknown
- yddJ (BSU_04990), ICEBs1 exclusion factor
- pnbA (BSU_34390), para-nitrobenzyl esterase
- yfmG (BSU_07480), unknown
Operon qcrA-qcrB-qcrC
  - qcrA (BSU_22560), menaquinol:cytochrome c oxidoreductase (iron-sulfur subunit)
  - qcrB (BSU_22550), menaquinol:cytochrome c oxidoreductase (cytochrome b subunit)
  - qcrC (BSU_22540), menaquinol:cytochrome c oxidoreductase (cytochrome b/c subunit)
- yflA (BSU_07750), unknown
Operon sboA-sboX-albA-albB-albC-albD-albE-albF-albG
  - sboA (BSU_37350), subtilosin A
  - sboX (BSU_37360), bacteriocin-like product
  - albA (BSU_37370), radical S-adenosylmethionine enzyme
  - albB (BSU_37380), unknown
  - albC (BSU_37390), ABC transporter (ATP-binding protein)
  - albD (BSU_37400), ABC transporter (membrane protein)
  - albE (BSU_37410), processing protease
  - albF (BSU_37420), unknown
  - albG (BSU_37430), unknown
- ntdR (BSU_10560), transcriptional regulator (LacI family)
Operon yphE-yphF
  - yphE (BSU_22820), unknown
  - yphF (BSU_22810), unknown
Operon ppsA-ppsB-ppsC-ppsD-ppsE
  - ppsA (BSU_18340), plipastatin synthetase
  - ppsB (BSU_18330), plipastatin synthetase
  - ppsC (BSU_18320), plipastatin synthetase
  - ppsD (BSU_18310), plipastatin synthetase
  - ppsE (BSU_18300), plipastatin synthetase
- cccA (BSU_25190), cytochrome c550
Operon yvcA-yvcB-yvzA
  - yvcA (BSU_34850), lipoprotein
  - yvcB (BSU_34840), unknown
  - yvzA (BSU_34830), unknown
- rok (BSU_14240), chromosomal loop anchor
- cwlS (BSU_19410), D,L-endopeptidase, peptidoglycan hydrolase
- yvnA (BSU_35050), unknown
Operon yxbB-yxbA-yxnB-asnH-yxaM
  - asnH (BSU_39920), asparagine synthetase (glutamine-hydrolysing)
  - yxaM (BSU_39930), unknown
- aprE (BSU_10300), extracellular alkaline serine protease (subtilisin E)
Operon yqxI-yqxJ
  - yqxI (BSU_25890), unknown
  - yqxJ (BSU_25880), unknown
- yjdG (BSU_12040), unknown
Operon bmrB-bmrX-bmrC-bmrD
  - bmrB (BSU_09700), leader peptide
  - bmrX (new_1045199_1045317), peptide
  - bmrC (BSU_09710), multidrug ABC transporter (ATP-binding protein)
  - bmrD (BSU_09720), multidrug ABC transporter (ATP-binding protein)
Operon ctaB-ctaC-ctaD-ctaE-ctaF-ctaG
  - ctaB (BSU_14880), heme O synthase (major enzyme)
  - ctaC (BSU_14890), cytochrome-c oxidase (subunit II)
  - ctaD (BSU_14900), cytochrome-c oxidase (subunit I)
  - ctaE (BSU_14910), cytochrome-c oxidase (subunit III)
  - ctaF (BSU_14920), cytochrome-c oxidase (subunit IV)
  - ctaG (BSU_14930), unknown
Operon yknW-yknX-yknY-yknZ
  - yknW (BSU_14340), modulator of ABC transporter assembly
  - yknX (BSU_14350), ABC-type antimicrobial peptide exporter (permease)
  - yknY (BSU_14360), ABC transporter (ATP-binding protein, exporter)
  - yknZ (BSU_14370), ABC transporter (permease)
- yqaP (BSU_26230), unknown
Operon rapK-phrK
  - rapK (BSU_18910), response regulator aspartate phosphatase
  - phrK (BSU_18920), phosphatase (RapK) regulator
- spoVG (BSU_00490), negative effector of asymetric septation
Operon sinI-sinR
  - sinI (BSU_24600), antagonist of SinR
  - sinR (BSU_24610), transcriptional regulator (Xre family)
Operon yxaA-yxaB
  - yxaA (BSU_40040), putative glycerate kinase
  - yxaB (BSU_40030), putative exopolysaccaride synthase
- csn (BSU_26890), chitosanase
Operon ymaE-ymzB
  - ymaE (BSU_17250), unknown
  - ymzB (BSU_17240), unknown
Operon spoIIAA-spoIIAB-sigF
  - spoIIAA (BSU_23470), anti-anti-SigF
  - spoIIAB (BSU_23460), anti-sigma factor, protein serine kinase
  - sigF (BSU_23450), RNA polymerase forespore-specific (early) sigma factor SigF
Operon ycnK-ycnJ-ycnI
  - ycnK (BSU_03960), transcription repressor, DeoR family
  - ycnJ (BSU_03950), copper transporter
  - ycnI (BSU_03940), copper-binding protein
- ycdA (BSU_02780), lipoprotein
Operon yolA-yolB
  - yolA (BSU_21540), unknown
  - yolB (BSU_21530), unknown
- yobO (BSU_19030), unknown
- yqzG (BSU_24650), unknown
Operon sunA-sunT-bdbA-sunS-bdbB
  - sunA (BSU_21480), sublancin 168 antimicrobial precursor peptide
  - sunT (BSU_21470), sublancin 168 lantibiotic ABC transporter
  - bdbA (BSU_21460), thiol-disulfide oxidoreductase
  - sunS (BSU_21450), sublancin S-glycosyltransferase
  - bdbB (BSU_21440), thiol-disulfide oxidoreductase
Operon ahpA-ahpT
  - ahpA (BSU_14220), alkyl hydroperoxide reductase
  - ahpT (BSU_14230), thiol disulfide oxidoreductase
- yocD (BSU_19170), unknown
- yocH (BSU_19210), peptidoglycan hydrolase
Operon yvrP-yvrO-yvrN
  - yvrP (BSU_33280), unknown
  - yvrO (BSU_33270), ABC transporter (ATP-binding protein)
  - yvrN (BSU_33260), ABC transporter (membrane protein)
- ybdN (BSU_02040), unknown
- phy (BSU_19800), 3-phytase
- nprE (BSU_14700), extracellular neutral protease B
- yjdB (BSU_11990), unknown
- yvgO (BSU_33410), unknown
Operon slrR-pnbA
  - slrR (BSU_34380), transcriptional regulator (Xre family), SlrA antagonist
Operon tlpA-mcpA
  - tlpA (BSU_31250), methyl-accepting chemotaxis protein
  - mcpA (BSU_31240), methyl-accepting chemotaxis protein
Operon sdpR-sdpI
  - sdpR (BSU_33790), transcriptional regulator (ArsR family)
  - sdpI (BSU_33780), immunity protein
Operon sigH-rpmGB-secE
  - sigH (BSU_00980), RNA polymerase sigma factor SigH
  - rpmGB (BSU_00990), ribosomal protein L33b
  - secE (BSU_01000), preprotein translocase subunit
Operon sigW-rsiW
  - sigW (BSU_01730), RNA polymerase ECF-type sigma factor SigW
  - rsiW (BSU_01740), anti-SigW
- yorD (BSU_20420), unknown
- bdhA (BSU_06240), acetoine/ butanediol dehydrogenase
Operon dacF-spoIIAA-spoIIAB-sigF
  - dacF (BSU_23480), penicillin-binding protein I, D-alanyl-D-alanine carboxypeptidase
Operon yqcG-yqcF
  - yqcG (BSU_25860), LXG toxin, RNase
  - yqcF (BSU_25870), antitoxin
Operon yflD-yflB-yflA
  - yflD (BSU_07720), unknown
  - yflB (BSU_07735), unknown
- yncM (BSU_17690), unknown
- ctaO (BSU_12080), heme O synthase (minor enzyme)
- yjcM (BSU_11910), unknown
Operon rocA-rocB-rocC
  - rocA (BSU_37780), 3-hydroxy-1-pyrroline-5-carboxylate dehydrogenase
  - rocB (BSU_37770), N-carbamoyl-L-ornithine hydrolase
  - rocC (BSU_37760), major transporter for arginine
Operon epeX-epeE-epeP-epeA-epeB
  - epeX (BSU_40180), secreted antimicrobial peptide
  - epeE (BSU_40170), radical SAM epimerase
  - epeP (BSU_40160), membrane protease
  - epeA (BSU_40150), ABC transporter, ATP-binding protein
  - epeB (BSU_40140), ABC transporter, permease
- ywoF (BSU_36460), unknown
Operon dhbA-dhbC-dhbE-dhbB-dhbF-ybdZ
  - dhbA (BSU_32000), 2,3-dihydro-2,3-dihydroxybenzoate dehydrogenase
  - dhbC (BSU_31990), isochorismate synthase
  - dhbE (BSU_31980), 2,3-dihydroxybenzoate-AMP ligase (enterobactin synthetase component E)
  - dhbB (BSU_31970), isochorismatase
  - dhbF (BSU_31960), unknown
  - ybdZ (BSU_31959), unknown
- yddT (BSU_05100), unknown
- yxzE (BSU_38790), unknown
- yomJ (BSU_21340), unknown
- ybaJ (BSU_01510), unknown
- ydeH (BSU_05200), unknown
- pbpH (BSU_13980), penicillin-binding protein H
Operon epsA-epsB-epsC-epsD-epsE-epsF-epsG-epsH-epsI-epsJ-epsK-epsL-epsM-epsN-epsO
  - epsA (BSU_34370), unknown
  - epsB (BSU_34360), protein tyrosine kinase
  - epsC (BSU_34350), UDP-N-acetylglucosamine 4,6-dehydratase
  - epsD (BSU_34340), UDP-GlcNAc-dependent N-acetyl glucosamine transferase
  - epsE (BSU_34330), glycosyltransferase, inhibitor of motility
  - epsF (BSU_34320), unknown
  - epsG (BSU_34310), unknown
  - epsH (BSU_34300), undecaprenyl (UnDP) priming UDP-N-acetyl-glucosamine transferase
  - epsI (BSU_34290), glycosyltransferase
  - epsJ (BSU_34280), UDP-N-acetyl-glucosamine transferase
  - epsK (BSU_34265), poly-N-acetylglucosamine exporter
  - epsL (BSU_34250), phosphoglycosyl transferase
  - epsM (BSU_34240), UDP-2,4,6-trideoxy-2-acetamido-4-amino glucose acetyltransferase
  - epsN (BSU_34230), UDP-2,6-dideoxy 2-acetamido 4-keto glucose aminotransferase
  - epsO (BSU_34220), unknown
- sivA (BSU_37800), inhibitor of KinA autophosphorylation
Operon skfA-skfB-skfC-skfE-skfF-skfG-skfH
  - skfA (BSU_01910), spore killing factor
  - skfB (BSU_01920), AdoMet radical sactisynthase
  - skfC (BSU_01935), unknown
  - skfE (BSU_01950), ABC transporter (ATP-binding protein)
  - skfF (BSU_01960), ABC transporter (permease)
  - skfG (BSU_01970), unknown
  - skfH (BSU_01980), unknown
Operon yhaQ-yhaP
  - yhaQ (BSU_09890), ABC transporter (ATP-binding protein)
  - yhaP (BSU_09900), ABC transporter (membrane protein)
- bslA (BSU_31080), biofilm surface layer, inhibitor of KinA autophosphorylation
Operon yxaJ-yxaL
  - yxaJ (BSU_39950), unknown
  - yxaL (BSU_39940), unknown
Operon S1027-S1026-spyT-spyA-S1024
  - S1027 (new_2779165_2779384_c), 38 aa peptide
  - S1026 (new_2779073_2779163_c), intergenic region
  - spyT, unknown
  - spyA, small peptide antitoxin
  - S1024 (new_2778574_2778790_c), 52 aa protein
- ylbA (BSU_14940), unknown
- yrpD (BSU_26820), unknown
Operon xynD-xynC
  - xynD (BSU_18160), arabinoxylan arabinofuranohydrolase
  - xynC (BSU_18150), endo-xylanase
- yoaW (BSU_18780), unknown
- ylaE (BSU_14750), unknown
- yoqM (BSU_20580), unknown
- yerI (BSU_06640), amicoumacin kinase
- ybfQ (BSU_02330), putative enzyme with rhodanese domain
- yrzI (BSU_27190), hypothetical protein
